# Lomitapide mesylate (USAN)
KEGG drug D09638
Also called: Lomitapide mesilate (JAN); Juxtapid (TN); Lojuxta (TN)

Properties
Formula: C39H37F6N3O2. CH4SO3
Exact mass: 789.2671
Mol weight: 789.83

Efficacy
Antihyperlipidemic, Microsomal triglyceride transfer protein (MTTP) inhibitor

Diseases
Homozygous familial hypercholesterolemia

Targets
MTTP

Pathways of the targets
Fat digestion and absorption (hsa04975)

Metabolism
Enzyme: CYP3A4

Interactions
Drug interaction

Class
Hypolipidemic agent
DG01946  Hypolipidemic agent
Metabolizing enzyme substrate
DG01633  CYP3A/CYP3A4 substrate
DG02913  CYP3A4 substrate

Classification
Anatomical Therapeutic Chemical (ATC) classification > C CARDIOVASCULAR SYSTEM > C10 LIPID MODIFYING AGENTS > C10A LIPID MODIFYING AGENTS, PLAIN > C10AX Other lipid modifying agents > C10AX12 Lomitapide
USP drug classification > Cardiovascular Agents > Dyslipidemics, Other > Lomitapide
Therapeutic category of drugs in Japan > 2  Agents affecting individual organs > 21  Cardiovascular agents > 218  Hyperlipidemia agents > 2189  Others
Drug groups > Hypolipidemic agent > DG01946  Hypolipidemic agent > DG00362  Lomitapide
Drug groups > Metabolizing enzyme substrate > DG01633  CYP3A/CYP3A4 substrate > DG02913  CYP3A4 substrate > DG00362  Lomitapide
Drug classes > Cardiovascular agent > DG01946  Hypolipidemic agent
Target-based classification of drugs > Not elsewhere classified > Organismal systems > Digestive system > MTTP
New drug approvals in the USA [br08319.html] > New molecular entities and new therapeutic biological products
New drug approvals in Europe [br08329.html] > European public assessment reports (EPAR) authorised medicine
New drug approvals in Japan [br08318.html] > Drugs with new active ingredients
New drug approvals in the USA, Europe and Japan [br08328.html] > Approval dates by FDA, EMA and PMDA
Drug metabolizing enzymes and transporters [br08309.html] > Drug metabolizing enzymes

Comment
Treatment of hypercholesterolemia and hypertriglyceridemia
Therapeutic category: 2189
ATC code: C10AX12
Chemical structure group: DG00362
Product (DG00362): D09638<JP/US>

Cross-references
CAS: 202914-84-9
PubChem: 124490378
LigandBox: D09638
